MNXR167576: reaction in the MetaNetX namespace

Reaction: (2E)-dodecenedioyl-CoA (MNXM145959) + H2O (WATER) = (3S)-hydroxydodecanedioyl-CoA (MNXM146015)
Mass and charge balanced.
Compounds:
- (2E)-dodecenedioyl-CoA (MNXM145959; chebi:76340), C33H49N7O19P3S, charge -5, SMILES CC(C)(COP(=O)([O-])OP(=O)([O-])OC[C@H]1O[C@@H](N2C=NC3=C2N=CN=C3N)[C@H](O)[C@@H]1OP(=O)([O-])[O-])[C@@H](O)C(=O)NCCC(=O)NCCSC(=O)/C=C/CCCCCCCCC(=O)[O-]
- H2O (WATER; mnx:WATER), H2O, charge 0, SMILES [H]O[H]
- (3S)-hydroxydodecanedioyl-CoA (MNXM146015; chebi:76342), C33H51N7O20P3S, charge -5, SMILES CC(C)(COP(=O)([O-])OP(=O)([O-])OC[C@H]1O[C@@H](N2C=NC3=C2N=CN=C3N)[C@H](O)[C@@H]1OP(=O)([O-])[O-])[C@@H](O)C(=O)NCCC(=O)NCCSC(=O)C[C@@H](O)CCCCCCCCC(=O)[O-]

The same reaction in each source database:
- Rhea 39075: (2E)-dodecenedioyl-CoA + H2O = (3S)-hydroxydodecanedioyl-CoA
